carbonic anhydrase 14
Class: enzyme
Family: Carbonic anhydrases
Genes: human CA14; mouse Ca14; rat Ca14

Ligands:
1. Approved drug: acetazolamide (inhibitor, inhibition; pKi 7.4-7.6; human; PMID 15454239, 20605094)
2. Approved drug: brinzolamide (inhibitor, inhibition; pKi 4.2; human; PMID 1460006)
3. Approved drug: chlorthalidone (inhibitor, inhibition; pKi 5.4; human; PMID 19119014)
4. Approved drug: dorzolamide (inhibitor, inhibition; pKi 7.8; human; PMID 15686931)
5. Approved drug: ethoxzolamide (inhibitor, inhibition; pKi 7.6; human; PMID 16039848)
6. Approved drug: methazolamide (inhibitor, inhibition; pKi 7.6; human; PMID 16039848)
7. L-histidine (activator, activation; human; PMID 16807956)